Relations of Homo sapiens SLC25A51P4 in Comparative Toxicogenomics Database, through Pathway Commons

SLC25A51P4 is affected by benzo[a]pyrene [PMID 27901495]; bisphenol F [PMID 31601247]; fulvestrant [PMID 31601247].